Reaction: acyl phosphatidylglycerol octadecanoyl (MNXM148033) + sn-glycero-3-phosphoethanolamine (MNXM734941) = 2-octadecanoyl-sn-glycero-3-phosphoethanolamine zwitterion (MNXM34811) + Phosphatidylglycerol dioctadecanoyl (MNXM737494)
Not balanced or not checked.
Compounds:
- acyl phosphatidylglycerol octadecanoyl (MNXM148033; seedM:cpd15407)
- sn-glycero-3-phosphoethanolamine (MNXM734941; chebi:143890), C5H14NO6P, charge 0, SMILES [NH3+]CCOP(=O)([O-])OC[C@H](O)CO
- 2-octadecanoyl-sn-glycero-3-phosphoethanolamine zwitterion (MNXM34811; chebi:133144), C23H48NO7P, charge 0, SMILES CCCCCCCCCCCCCCCCCC(=O)O[C@H](CO)COP(=O)([O-])OCC[NH3+]
- Phosphatidylglycerol dioctadecanoyl (MNXM737494; seedM:cpd15540)

The same reaction in each source database:
- ModelSEED: 2-Acyl-sn-glycero-3-phosphoethanolamine (n-C18:0) + Phosphatidylglycerol dioctadecanoyl = Glycerophosphoethanolamine + acyl phosphatidylglycerol octadecanoyl

Names: Lysophospholipase L2 (acyltransferase, 2-acyl-glycerophosphoethanolamine, n-C18:0); LPLIPAL2ATE180

Source identifiers: ModelSEED rxn08829
MetaNetX MNXR135871
